Curated chemical-gene interactions, Comparative Toxicogenomics Database
Organism: Danio rerio

The compound results in increased expression of mRNA:
- aanat1, abcb10, abcb9, abce1, abcf1, abcf2a, abhd5a, ackr5, acot7, acp5a, acp5b, acp6, acsl4a, acsl4b, acss1, adam8a, adam8b, adamtsl2, adi1, adm2a, adora2ab, ago3b, agt, agtr2, ahsa1b, alas2, aldh1l2, alg13, alg2, alg5, alpk2, angptl7, ankar, anxa4, ap1s3b, aqp10a, arcn1a, arf1, arf5, arg2, arl13a, arl14, arl4ab, arl5c, arl8bb, arrdc2, arrdc3a, arrdc3b, asah1a, asb4, asns, atf3, atf4b, atp1b1b, b4galt5, bag3, baxa, baxb, bbox1, bcl3, bcl7ba, bdnf, bhlhe41, bmp10, bokb, brf1a, hgh1, btg2, btr04, bzw1b, ca2, ca5a, calca, calcoco2, calua, calub, cars1, casp10, ccn5, ccr10, cd63, cdab, cdca9, cdkn1a, cebpb, cebpd, cebpg, cfap263, ch25h, chac1, chchd10, chchd2, chchd4a, chkb, chmp4bb, chmp5b, chp1, ciapin1, cisd2, cisha, clasp1b, CLDN10, cldn11a, cldn15lb, cldn3c, cldn3d, cldn5b, cldn7a, cldn7b, cldnb, cldne, cldnf, cln5, cln8, cmklr1, cnn2, cnn3a, cog2, coil, col8a1b, coq10b, cpa2, cplx3a, cpt1b, creb3l3l, creld2, crhbp, cryabb, crygm3, crygm5, crygm7, CSF3, csrnp1a, csrnp1b, ctbs, cth, ctns, ctps1a, ctsa, ctsba, ctsd, ctsla, ctslb, cxcl8a, cxcr4b, cyb561d2, cyb5b, cycsb, cyp19a1b, cyp2aa11 (PMID 25614096)
- cyp2aa9, cyp2k18, cyp2k6, cyp2k8, cyp3c3, cyp46a1.1, dapk3, dct, ddx5, defbl3, desi1a, desi1b, dgat1b, dimt1l, dnah9, dnaja, dnajb1b, dnajb6b, dnajc21, dnttip2, dpagt1, dram1, dus4l, dusp1, dusp11, dusp22a, dusp4, dusp5, dync1li2, edn1, efhb, egln3, egr2a, eif2ak1, eif3jb, eif4a1a, eif4e1c, eif4ebp3l, eif4g2a, elovl7b, entpd8, epas1a, epcam, eprs1, eri1, ero1a, esrrd, esrrgb, etf1b, eve1, exoc3l2a, exoc5, f2r, f2rl1.1, f3a, f3b, f9b, fabp4b, fas, fbxo16, fbxo30a, fbxo32, fgf21, fgf4, fhit, fitm2, fkbp5, flnca, fosab, fosb, fosl1a, fosl2, foxg1c, foxj1a, fstl1a, ft2, ftsj3, fxyd3, g6pc1a.1, g6pc1b, gadd45aa, gadd45ba, gadd45bb, gadd45ga, galns, galnt8b.1, gch1, gch2, gclm, gfer, ggt1a, GGT5, ghrh, gltpd2b, glula, glulb, gng13a, gnpnat1, gnrh3, golga7bb, gosr2, gpcpd1, gpn2, gpr183a, grapa, grpel1, grwd1, gsdf, gsg1l, gss, gstp1.1, gtf3aa, gtpbp1, hagh, hamp, has1, hax1, hbegfa, hbegfb, hcst, helt, hif1al, hif1al2, higd1a, hk2, hmgcra, homeza, hpxa, hsd11b2, hsd17b1, hsd17b12a, hsd17b14, hsd17b3, hsp70l, hsp90aa1.1, hspa13, hspa4a, hspa5, hspa9, hspb1, hspb11, hspb15, hspb6, hspb7, hspb8, hspb9, hspd1, hspe1, idh3g, ifngr1 (PMID 25614096)
- ifnphi1, ifrd1, igf1, igf2bp2a, igfbp1a, igfbp1b, igfbp6a, il11b, il12a, il12ba, il12rb2, il13ra1, il13ra2, il1b, il1rl1, il22, il4r.1, imp4, insb, irak3, irf3, irf7, isca1, isg15, nmrk2, itm2cb, itprip, ivns1abpb, jun, junba, junbb, jund, kars1, kcne4, kcnj1a.1, kcnj8, kcnk3a, kcnk5b, kdelr2a, klf3, klf9, KLHL40, klhl41a, kri1, lars1b, laynb, lepa, lepb, lifrb, lin28ab, lipg, lonp1, lox, loxl2a, loxl5b, lratb.1, ltk, macc1, mafbb, maff, mafk, mak16, manba, manf, mapkapk2a, mapkapk3, mapre1a, mars1, matn3b, mbd2, mcl1b, mfsd2ab, mibp, mitfa, mitfb, mknk1, mknk2b, mlpha, mmp13a.1, mmp14b, mmp9, mob3c, moxd1, mpv17l2, mrc1b, msx2a, mthfd2, mustn1b, mvk, mxe, mych, myd88, mylk4b, nabp1a, napab, nars1, ndel1b, ndor1, ndufs8b, nfe2l1a, nfil3, nfil3-3, nfkbiab, nipal3, nme5, nmnat1, noc2l, nocta, nox1, noxa1, noxo1b, npas4a, npb, npl, nppa, npy4r, nr1d4b, nr1h5, nr4a1, nr4a3, nt5c2l1, nudt5, nus1, nwd1, oaz2b, ociad2, odad3, odc1, optn, or42c3, osbpl1a, ostm1, oxnad1, p2rx3a, pacc1, panx2, pck1, pcyt2, pdap1b, pde4ca, pdk2b, pdss2, pdyn, peds1b, pfkfb3, pfkfb4b, pglyrp5, pgp, pgpep1, phkg1a (PMID 25614096)
- phkg1b, phlda2, pi15a, pi4k2a, pih1d2, pim1, pitpnaa, pitpnb, pkhd1l1.1, pla2g4aa, pla2g7, plaua, plek2, plekhn1, plin2, plvapb, pmaip1, pmela, pmelb, pmm2, pmpcb, pnocb, pnp5a, pnp5b, poglut2, polr1c, polr1f, polr1h, polr3gla, polr3k, pomca, pomcb, pora, ppp4cb, pprc1, prelid3b, prg4b, prkcq, prl, psat1, psmb3, psmc1b, psme3, ptges, ptges3a, ptgs1, ptgs2a, ptgs2b, pth1a, ptp4a3a, ptrh1, ptrh2, pyya, qars1, rab32a, rab3db, rabac1, rad21l1, ramp2, RANGAP1, rasgef1bb, rassf2b, rbm28, RBP1, rdh10b, rdh12l, rdh5, ren, rer1, rfesd, rgs1, rgs2, rgs4, rgs5b, rhcgb, rhcgl1, rhoab, riok3, ripply3, rlbp1b, rln3a, rnaseka, rnaset2, rnaset2l, rpap2, rpe65a, rpf1, rpgra, rpl7l1, rpp40, rrad, rragca, rrs1, rsph9, rtn4rl2a, rtn4rl2b, scarb2a, scd, scg2a, scpp8, sdc4, sec13, sec22ba, sec24d, selenoo1, selenot2, serpine1, sesn2, sgk1, sgk2b, sgk3, sgsm3, sh2d3cb, sh3gl2a, shank3a, shc2, slc14a2, slc15a4, slc16a12b, slc16a3b, slc16a9a, slc16a9b, slc1a4, slc1a5, slc1a8b, slc20a1b, slc24a5, slc25a15a, slc25a55a, slc25a25a, slc25a25b, slc25a33, slc25a38b, slc25a43, slc26a10, slc26a2, slc26a3.1, slc26a5, slc2a15b, slc2a1b, slc2a3a, slc2a9l1, slc38a2, slc38a6, slc39a1, slc39a3, slc41a1, slc43a2a, slc45a2, slc45a3 (PMID 25614096)
- slc47a2.1, slc7a3a, slc9a5, slco2a1, smcr8b, smox, smpdl3a, smtla, smtlb, smtnl2, smtnl1, smyd5, snai1b, snapc5, snx10a, socs1a, socs3a, socs3b, cishb, sox17, spag1a, spata17, spdya, spg21, spry4, sqstm1, srgn, ssb, sstr1a, st3gal1l, st3gal8, stam, star, stard10, stat1b, stat3, stmn4l, stoml3a, sult1st1, sult2st1, supv3l1, surf6, syngr2a, sypl2b, taar10a, tac1, tagln2, tars1, tat, tbc1d2, tbx6, tcap, tdo2b, tectb, thbs2b, timm17a, timp2b, tinagl1, tlr18, tlr5a, tlr5b, tmed5, tmem154, vma12, tmem41ab, tmem41b, tmprss13b, tmprss4a, tnfaip1, tnfb, tnfrsf18, tnfrsf1a, tnfrsf9a, tnfrsfa, tph1b, trabd, trib1, trib3, trim55b, trmt13, trpv6, tsc22d3, tsku, tspan33a, txnl1, tyr, tyrp1b, ubb, ube2d1b, ube2d2, ucn3l, ucp2, ucp3, uevld, ufc1, ugt2b5, ugt5a1, ugt5a2, ugt5a4, ugt5a5, unc45b, upp1, uraha, vac14, vars1, vegfaa, vip, vipb, vtg3, wars1, wdr55, wnt5a, xbp1, xiap, xirp1, XKR8, xkr9, xpo1b, yars1, zbtb7a, zfand5a, noazfp, znfl2a, zp3b, zpr1, zte38 (PMID 25614096)
- chrna2a, dio1, dio2, hsp70.3, nkx2.4b (PMID 22546086)
- bcl2a, fosab, grin1b, lingo1b (PMID 28807763)
- ahr1b, esr2a, esr2b (PMID 25565004)
- baxa, casp3a, tp53 (PMID 32621570)
- dio3b, pax8, ugt1ab (PMID 30763833)
- sult1st5, thrb, ttr (PMID 25544063)
- crhb, tshba (PMID 24177579)
- slc5a5, thraa (PMID 22100034)

The compound results in decreased expression of mRNA:
- a1cf, a2m2e, A2ML1, aadacl4, abca4a, abcb11b, abcg2a, aoc1, acsf2, acsm3, adamts13, adamts18, adamtsl3, adipoqa, agla, ahsgb, akr1a1a, aldh1l1, ALOX5, amdhd1, amy2a, and1, and3, and4, ankrd13b, ankrd24, ano5a, anxa1c, aox6, apoba, apobec2a, aqp12, aqp4, aqp8b, arhgef19, arl15a, art4, arxa, asah2, ATP6V0A1, bfb, bmp1b, btr29, btr32, c1qtnf6a, c3a.2, c3a.3, c6ast3, c8a, c8b, c9, ca4b, CACNA2D4, cacnb3a, calhm2.1, camsap1a, cavin2a, ccn6, ccnb1, ccnd3, ccr9b, cd248b, cd4-2.1, cd74b, cd74a, cdh15, cdh4, cel.2, cep120, ces3, cfhl3, ch25hl2, chaf1a, chaf1b, chdh, chrna7a, chrnd, chtf18, clca1, clrn1, cmpk2, cmya5, cnmd, cntn1b, cntnap2b, col11a1a, col11a1b, col11a2, col17a1b, col1a1a, col1a1b, col1a2, col27a1a, col28a1a, col2a1a, col4a5, col4a6, col5a3b, col6a2, col6a3, col6a4a, col7a1, COL9A1, cp, cpa1, cpne4b, crb1, crispld1a, crlf1b, crx, crybb1l3, crybg1b, crybg2, cthl, ctnna2, cyp2aa8, cyp2ad2, cyp4f3, cyp4v2a, cyp7a1, dbx1a, dck, dcst2, depdc1b, DGKA, dlgap5, dmbx1a, dnase1, dnmt1, dpydb, drc8, drd3, dtl, duox, egfl6, egflam, ehhadh, eif4e1b, eif4e2, ela2, ela2l, ela3l, elna, eomesa, ephb2a, etnppl, etv7, exorh, f10, f7 (PMID 25614096)
- f7i, faah2b, fabp10a, fads2, fanci, faslg, fbln2, fbln5, fetub, fgf5, fgf6a, fggy, fign, flrt1b, foxq2, ftr73, FZD9, gart, gbx1, gc, gcat, ghrhr2, gnb1l, gpr34a, grik5, grk1b, guk1b, gys2, habp2, hao2, haus3, heyl, hhatlb, hmcn1, hnrnpr, hoxc1a, hoxc4a, hoxd3a, hs3st3b1a, hs6st3b, hsd17b4, htr5ab, icn2, igfbp2a, igfbp2b, ing5b, irf1b, irf10, irf4a, itln1, kera, kifc1, kiss2, krt4, krt5, l3mbtl3, lamb4, lbx1a, lct, lhx2a, lingo4a, lrata, lrrc24, lrrk1, MAF, man2a2, mapkapk2b, mb21d2, mc4r, mcm3, mcm5, mcm6, mcm6l, megf6a, si, mhc2dab, mid1, mmp15a, mmp17b, msx3, mus81, mxc, MXRA5, mybl1, myh7, myh7bb, nbl1, ndr2, nectin1a, neil3, nherf4b, nhsl1a, nid1a, nitr13, npy8ar, nr0b2a, nr5a5, nrl, ntn2, nxnl1, oatx, obsl1b, ompb, opn1mw1, opn1sw1, opn1sw2, or42a4, or42d3, or64b2, or70a11, or70a3, or91a1, ora3.1, osr2, otx2a, p2ry11, pabpc1l, pcdh2g5, pcdh2g7, PCDHAC2, pdgfra, pdgfrl, pdha1b, pear1, phospho1, pik3cg, pklr, plk4, plppr3a, podn, podxl2, pogza, pola1, pold2, pou5f3, ppm1lb, ppp1r3ca, prox2, prph2b, psmb12, psmb9a, pter, ptger4a, pth2, pygl, rac1l, rad51ap1, rag2, rasgrf2b, raver1 (PMID 25614096)
- rbp3, rdh1, rdh8b, relnl, rfx6, ror1, rrbp1b, rrh, rtn2b, rx2, rxfp1, s1pr5b, sardh, scarb1, scinla, selenbp1, septin5b, serpina1, serpina1l, setd1bb, sfxn5a, sid4, SIX4, skor1b, slc15a2, slc19a3b, slc1a2a, slc1a8a, slc27a2a, slc3a1, slc43a1b, slc5a9, SLC6A1, SLC6A11, slc6a18, slc7a9, smc4, sned1, snx19a, sobpa, sp4, sp7, spam1, spon2b, srpx, sst2, st3gal2, st6galnac6, stil, styxl1, sycp2, synpo2la, taar14h, TAPBP, tcf7, tdp1, tfap2e, tgm1, thbs3b, themis, thnsl2, tk1, tlr9, tm7sf2, tmem237a, tncb, tnfsf10, top2a, topbp1, tpbgl, treh, tspan12, ttc7a, tuba1a, tuba1b, tuba1c, tubb5, tube1, twist3, txnipb, uckl1a, unc5cb, unga, urad, valopa, vezf1b, vtna, wdhd1, wee2, wnt3, wnt7bb, xdh, xpnpep2, zap70, zbtb24, zdhhc3a, zmynd12, znf367, znf618, zp2l1, zranb3 (PMID 25614096)
- ccnd1, cyp1a, cyp3a65, nr3c1 (PMID 25565004)
- tg, thrb, tshba, ttr (PMID 22100034)
- gstp1.2, trap1 (PMID 22546086)
- bcl2a (PMID 32621570)
- dio1 (PMID 24177579)
- ugt1ab (PMID 25544063)

The compound analog results in decreased expression of mRNA:
- ahr2, ar, bmal1a, ccnd1, ctnnb1, cyp19a1a, cyp19a1b, cyp1a, cyp1b1, cyp3a65, esr2a, fus, ncoa1, ncor1, nr3c1, pa2g4b, sp1, tgfb1a, thraa (PMID 25565004)

The compound analog results in increased expression of mRNA:
- ahr1a, ahr2, ahr1b, ahrrb, arnt2, ctnnb1, dap3, dut, nr3c2, rela, ugt1a1 (PMID 25565004)

The compound affects the splicing of mRNA alternative form:
- a1cf, ndrg1a, ogt.1, plod2, plpp3, tnnt2e, tpm3, tpm4a, ugt2a1, vegfaa (PMID 25614096)

The compound analog affects the expression of mRNA:
- ahrra (PMID 25565004)

The compound results in increased activity of protein:
- cat (PMID 32621570)

The compound results in increased expression of protein:
- tg (PMID 24177579)

Interactions in context:
- [pentabromodiphenyl ether co-treated with the compound co-treated with decabromobiphenyl ether co-treated with octabromodiphenyl ether DE-79] results in increased cleavage of CASP3 protein (PMID 39490620)
- perchlorate inhibits the reaction [the compound results in increased expression of CRHB mRNA] (PMID 24177579)
- [perchlorate co-treated with the compound] results in decreased expression of DIO1 mRNA (PMID 24177579)
- [perchlorate co-treated with the compound] results in increased expression of DIO2 mRNA (PMID 24177579)
- [perchlorate co-treated with the compound] results in increased expression of NKX2.4B mRNA (PMID 24177579)
- perchlorate promotes the reaction [the compound results in increased expression of SLC5A5 mRNA] (PMID 24177579)
- [pentabromodiphenyl ether co-treated with the compound co-treated with decabromobiphenyl ether co-treated with octabromodiphenyl ether DE-79] results in decreased expression of SV2A protein (PMID 39490620)
- perchlorate promotes the reaction [the compound results in increased expression of TG protein] (PMID 24177579)
- the compound metabolite inhibits the reaction [Triiodothyronine binds to THRB protein] (PMID 29409039)
- perchlorate inhibits the reaction [the compound results in increased expression of TSHBA mRNA] (PMID 24177579)
- [perchlorate co-treated with the compound] results in decreased expression of TTR mRNA (PMID 24177579)
- [perchlorate co-treated with the compound] results in decreased expression of TTR protein (PMID 24177579)

Effects on cell and tissue processes:
- [pentabromodiphenyl ether co-treated with the compound co-treated with decabromobiphenyl ether co-treated with octabromodiphenyl ether DE-79] results in increased apoptotic process (PMID 39490620)
- the compound affects bone development, in Embryo, Nonmammalian, Body Regions (PMID 25614096)
- the compound results in decreased cell population proliferation, in Liver, Cell Line (PMID 25544063)
- the compound results in increased cellular response to DNA damage stimulus, in Liver (PMID 32621570)
- the compound affects embryo development (PMID 24177579)
- the compound analog results in decreased embryo development, in Embryo, Nonmammalian (PMID 25565004)
- the compound results in decreased embryo development, in Embryo, Nonmammalian (PMID 25565004)
- [perchlorate co-treated with the compound] affects embryo development, in Pericardium (PMID 24177579)
- [perchlorate co-treated with the compound] affects embryo development, in Tail (PMID 24177579)
- [perchlorate co-treated with the compound] affects embryo development, in Spine (PMID 24177579)
- perchlorate promotes the reaction [the compound affects embryo development] (PMID 24177579)
- the compound affects embryonic body morphogenesis, in Embryo, Nonmammalian, Body Regions (PMID 25614096)
- [[pentabromodiphenyl ether co-treated with the compound co-treated with decabromobiphenyl ether co-treated with octabromodiphenyl ether DE-79] affects larval development] which affects eye development, in Embryo, Nonmammalian, Eye (PMID 39490620)
- [pentabromodiphenyl ether co-treated with the compound co-treated with decabromobiphenyl ether co-treated with octabromodiphenyl ether DE-79] affects hatching, in Embryo, Nonmammalian (PMID 39490620)
- [[pentabromodiphenyl ether co-treated with the compound co-treated with decabromobiphenyl ether co-treated with octabromodiphenyl ether DE-79] affects larval development] which affects head development, in Embryo, Nonmammalian, Head (PMID 39490620)
- the compound analog results in decreased heart contraction, in Embryo, Nonmammalian (PMID 25565004)
- [pentabromodiphenyl ether co-treated with the compound co-treated with decabromobiphenyl ether co-treated with octabromodiphenyl ether DE-79] affects larval development, in Embryo, Nonmammalian, Head (PMID 39490620)
- [pentabromodiphenyl ether co-treated with the compound co-treated with decabromobiphenyl ether co-treated with octabromodiphenyl ether DE-79] affects larval development, in Embryo, Nonmammalian, Eye (PMID 39490620)
- [pentabromodiphenyl ether co-treated with the compound co-treated with decabromobiphenyl ether co-treated with octabromodiphenyl ether DE-79] affects larval development, in Embryo, Nonmammalian, Spine (PMID 39490620)
- [[pentabromodiphenyl ether co-treated with the compound co-treated with decabromobiphenyl ether co-treated with octabromodiphenyl ether DE-79] affects larval development] which affects skeletal system development, in Embryo, Nonmammalian, Spine (PMID 39490620)
- [pentabromodiphenyl ether co-treated with the compound co-treated with decabromobiphenyl ether co-treated with octabromodiphenyl ether DE-79] results in decreased larval locomotory behavior, in Embryo, Nonmammalian (PMID 39490620)
- [pentabromodiphenyl ether co-treated with the compound co-treated with decabromobiphenyl ether co-treated with octabromodiphenyl ether DE-79] results in decreased neuromuscular junction, in Neuromuscular Junction (PMID 39490620)
- [pentabromodiphenyl ether co-treated with the compound co-treated with decabromobiphenyl ether co-treated with octabromodiphenyl ether DE-79] results in increased neuron death, in Somites, Neurons (PMID 39490620)
- [pentabromodiphenyl ether co-treated with the compound co-treated with decabromobiphenyl ether co-treated with octabromodiphenyl ether DE-79] results in decreased neuron projection development, in Tail, Neurons (PMID 39490620)
- the compound affects regulation of eye photoreceptor cell development, in Embryo, Nonmammalian, Photoreceptor Cells, Vertebrate (PMID 25614096)
- the compound affects retina layer formation, in Embryo, Nonmammalian, Retina (PMID 25614096)
- the compound results in increased superoxide dismutase activity, in Liver (PMID 32621570)
- the compound results in decreased swim bladder inflation, in Embryo, Nonmammalian, Air Sacs (PMID 25614096)
- the compound results in decreased visual perception, in Embryo, Nonmammalian, Eye (PMID 25614096)

Compound: 2,2',4,4'-tetrabromodiphenyl ether (MeSH C511295)
